Trarg1 (trafficking regulator of GLUT4 (SLC2A4) 1)
Mus musculus, PhosphoSitePlus regulatory sites

Protein type: Membrane protein, integral; Membrane protein, multi-pass
UniProt: Q8C838

Modified sites with a known effect (2):
- S76 phosphorylation: PSLSGSPsRVSSRRA | function: intracellular localization | note: regulates GLUT4 translocation | PMID 35594055
- S80 phosphorylation: GSPSRVSsRRASSVI | function: intracellular localization | note: regulates GLUT4 translocation | PMID 35594055
